bottromycin A2 biosynthetic gene cluster from Streptomyces sp. BC16019 (MIBiG BGC0000469)

Organism: Streptomyces sp. BC16019 (NCBI taxon 1109705)
Biosynthetic class: ribosomal, RiPP (RiPP type Bottromycin; precursor peptide BotA, core GPVVVFDC)
Locus: JX235926.1, positions 16255-33922. Evidence linking the locus to the compound: Heterologous expression
Annotation: completeness complete, quality questionable.

Compounds
bottromycin A2: C42H62N8O7S, 822.4462 Da; SMILES [H][C@@]12[C@H](C)CCN1C(=O)CN\C(=N/[C@H](C(=O)N[C@@H]([C@@H](C)C1=CC=CC=C1)C(=O)N[C@H](CC(=O)OC)C1=NC=CS1)C(C)(C)C)[C@@H](NC(=O)[C@@H](NC2=O)C(C)C)C(C)(C)C; bioactivity: antibacterial; database ids npatlas:NPA04746, pubchem:3081434, chemspider:26365309

Genes, in cluster order
botT (AFV25478.1; 431 aa, - strand): BotT. predicted role: transport
botOMT (AFV25479.1; 279 aa, - strand): BotOMT
botRMT1 (AFV25480.1; 641 aa, + strand): BotRMT1. predicted role: biosynthetic, additional; domains TIGR03975, Bottromycin_Methyltransferase_RRE
BotA (AFV25481.1; 44 aa, + strand): precursor peptide
botC (AFV25482.1; 434 aa, + strand): BotC. predicted role: biosynthetic, additional; domains YcaO
botCD (AFV25483.1; 400 aa, + strand): BotCD. predicted role: biosynthetic, additional; domains YcaO
botRMT2 (AFV25484.1; 660 aa, + strand): BotRMT2. predicted role: biosynthetic, additional; domains TIGR03975, Bottromycin_Methyltransferase_RRE
botH (AFV25485.1; 293 aa, + strand): BotH. predicted role: biosynthetic; domains botH, PF00561, Abhydrolase_6
botAH (AFV25486.1; 465 aa, + strand): BotAH
botCYP (AFV25487.2; 408 aa, + strand): BotCYP. predicted role: biosynthetic, additional; domains p450
botRMT3 (AFV25488.1; 681 aa, + strand): BotRMT3. predicted role: biosynthetic, additional; domains TIGR03975, Bottromycin_Methyltransferase_RRE
botR (AFV25489.1; 184 aa, + strand): BotR
botP (AFV25490.1; 504 aa, + strand): BotP

References: PMID 23021914, doi:10.1039/D0NP00097C